cranial cartilage development enabled by erbb3b Drer
GO-CAM causal activity model. Organism: Danio rerio.
Gene products: erbb3b

Activities:
1. activity of erbb3b [mutant phenotype: PMID 38009810]
   is causally upstream of or within embryonic cranial skeleton morphogenesis [mutant phenotype: PMID 38009810]